CO2 Fixation

ModelSEED biochemistry holds 97 reactions in this class.

Broader classes: C1 Compound Utilization and Assimilation; Degradation/Utilization/Assimilation

Narrower classes: Autotrophic CO2 Fixation; Reductive TCA Cycles

Pathways whose reactions all fall in this class (17):
- 3-hydroxypropanoate cycle (16 reactions)
- 3-hydroxypropanoate/4-hydroxybutanate cycle (23 reactions)
- acetyl-CoA biosynthesis III (from citrate) (1 reactions)
- Calvin-Benson-Bassham cycle (13 reactions)
- CO2 fixation into oxaloacetate (anaplerotic) (2 reactions)
- crotonyl-CoA/ethylmalonyl-CoA/hydroxybutyryl-CoA cycle (engineered) (16 reactions)
- formate assimilation into 5,10-methylenetetrahydrofolate (6 reactions)
- glyoxylate assimilation (15 reactions)
- incomplete reductive TCA cycle (8 reactions)
- pentose phosphate pathway (partial) (3 reactions)
- propanoyl CoA degradation I (4 reactions)
- reductive acetyl coenzyme A pathway I (homoacetogenic bacteria) (17 reactions)
- reductive acetyl coenzyme A pathway II (autotrophic methanogens) (12 reactions)
- reductive monocarboxylic acid cycle (3 reactions)
- reductive TCA cycle I (14 reactions)
- reductive TCA cycle II (13 reactions)
- superpathway of the 3-hydroxypropanoate cycle (21 reactions)